Pathway: pyridoxine 5'-phosphate biosynthesis
Organism: Ruegeria sp. (strain TM1040) (Silicibacter sp.)

Class: Cofactor biosynthesis

Sub-pathway: pyridoxine 5'-phosphate from D-erythrose 4-phosphate
Step 4 of 5: 4-hydroxythreonine-4-phosphate dehydrogenase, gene pdxA (TM1040_0945), UniProt Q1GI38, EC 1.1.1.262
  4-(phosphooxy)-L-threonine + NAD(+) = 3-amino-2-oxopropyl phosphate + CO2 + NADH [RHEA:32275]
  Cofactors: Zn(2+), Mg(2+), Co(2+)
  Location: Cytoplasm
  Evidence for the pathway: by sequence model
